CelR regulon
Fervidobacterium nodosum Rt17-B1, RegPrecise 3

Biological process: Cellobiose utilization
Effector: Cellobiose
Regulator family: LacI
Regulator locus tag: Fnod_1559
Regulog: CelR - Thermotogales
Regulator type: Transcription factor
Regulation mode: repressor
Size: 8 genes in 1 operons
Method: comparative genomics reconstruction; positions are relative to the first gene's start codon

Regulated operons:
- celE-celF-celG-celK-celL-bglB-celR-celH. Site: ATGTAAATATTTTCAT at -70 (score 5.9). Genes: celE (Fnod_1553): Predicted cellobiose ABC transport system, sugar-binding protein; celF (Fnod_1554): Predicted cellobiose ABC transport system, permease protein 1; celG (Fnod_1555): Predicted cellobiose ABC transport system, permease protein 2; celK (Fnod_1556): Predicted cellobiose ABC transport system, ATP-binding protein 1; celL (Fnod_1557): Predicted cellobiose ABC transport system, ATP-binding protein 2; bglB (Fnod_1558): beta-galactosidase; celR (Fnod_1559): Predicted regulator of cellobiose and glucan utilization, LacI family; celH (Fnod_1560): Endo-1,4-beta-glucanase.
